EphB2 (EPH receptor B2)
Homo sapiens, Phospho.ELM

Substrates and sites (2):
- EFNB2 (ephrin B2): Y304
- RRAS (RAS related): Y66
